Pathway figure: C5-elongation and cyclization pathways for natural (C50) and nonnatural (C60) carotenoids
Paper: Genetically engineered biosynthetic pathways for nonnatural C60 carotenoids using C5-elongases and C50-cyclases in Escherichia coli. Ling Li, et al. Sci Rep. 2019;9:2982. PMC6393565, F1

Caption: C5-elongation and cyclization pathways for natural (C50) and nonnatural (C60) carotenoids. (a) Natural C40-to-C50 carotenoid pathway. Using lycopene (C40) as a substrate, the lycopene elongases CrtEb from Corynebacterium and CrtE2 from M. luteus attaches two isoprene units to C40. The resulting flavuxanthin (C50) is then cyclized by the γ- and/or ε-cyclases CrtYe/Yf (Corynebacterium) or CrtYg/Yh (M. luteus) to produce sarcinaxanthin, sarprenoxanthin, or decaprenoxanthin (all C50). LbtABC genes from Dietzia sp. CQ4 produces the β,β-cyclic C50 carotenoid C.p.450 via the independent intermediate C.p.496. (b) Nonnatural C50-to-C60 carotenoid pathway construction. Combined expression of Corynebacterium and M. luteus elongases and cyclases resulted in the conversion of laboratory-generated C50-lycopene to C60 carotenoids with γ and/or ε-cyclic ends. We could not obtain C60 counterparts of β-end C50 carotenoids (indicated in arrows with dashed lines).
